CPAP (centromere protein J)
Signalling relations curated in SPIKE. Organism: Homo sapiens.

Interacts with: BARX1 (IP) [PMID 16713569]; AP3M2 (IP) [PMID 16713569]; CIC (IP) [PMID 16713569]; CTBP2 (IP) [PMID 16713569]; GFI1B (IP) [PMID 16713569]; YWHAG (Y2H) [PMID 20936779]; YWHAZ (Y2H) [PMID 20936779]; LAG3 (IP) [PMID 16713569]; ATN1 (IP) [PMID 16713569]; TUBG1 (IP) [PMID 16713569]; STAT5B (IP) [PMID 16713569]; STAT5A (IP) [PMID 16713569]; EPB41 (IP) [PMID 16713569]